Relations of Homo sapiens NHP2 in Comparative Toxicogenomics Database, through Pathway Commons
This database curates links between chemicals and genes. Its gene-to-gene pairs are inferred by rule, often only because both genes are linked to the same chemical, so the cited papers may not show a direct effect.

NHP2 has its expression controlled by FGF2 [PMID 37664457].
NHP2 has its state changed by AQP7 [PMID 11972053, 32406909]; AQP9 [PMID 11972053, 19341753, 32406909]; AS3MT [PMID 28537708, 32406909]; CTSL [PMID 23968587, 32406909]; GSTO1 [PMID 16930657, 32406909]; OGA; PNP [PMID 12928150, 19248796, 32406909]; SLCO1B1 [PMID 16479312, 32406909].
NHP2 is affected by 4,4'-sulfonyldiphenol [PMID 34186270]; Arsenic [PMID 25304211]; Bisphenol B [PMID 34186270]; Lactic Acid [PMID 30851411]; Resveratrol [PMID 23557933]; Vitamin E [PMID 19244175]; aflatoxin B1 [PMID 27153756]; alpha phellandrene [PMID 25075043]; arsenite(3-) [PMID 32406909]; benzo[a]pyrene [PMID 27901495]; bisphenol A [PMID 34186270]; chloropicrin [PMID 26352163]; cobalt dichloride [PMID 19376846]; copper(II) sulfate [PMID 19549813]; cyclosporin A [PMID 25562108]; doxorubicin [PMID 29803840]; enzyme inhibitor [PMID 23301498]; ivermectin [PMID 32959892]; methyl methanesulfonate [PMID 23649840]; picoxystrobin [PMID 33512557]; ribonucleotide.
NHP2 is in a complex with G3BP1.